Organism: Cyanothece sp. (strain PCC 7425 / ATCC 29141)

Sub-pathway: quinolinate from iminoaspartate
Step 1 of 1: Quinolinate synthase, gene nadA (Cyan7425_4975), UniProt B8HNE6, EC 2.5.1.72
  iminosuccinate + dihydroxyacetone phosphate => quinolinate + phosphate + 2 H2O + H(+) [RHEA:25888]
  Cofactors: [4Fe-4S] cluster
  Location: Cytoplasm
  Evidence for the pathway: by sequence model

Pathway: NAD(+) biosynthesis (cofactor biosynthesis) in Cyanothece sp. (strain PCC 7425 / ATCC 29141).
